D-Glucosyllipopolysaccharide (cpd12406) in ModelSEED biochemistry

Synonyms: D-glucosyl-lipopolysaccharide

KEGG C03859; MetaCyc CPD-8523

Formed in:
- UDP-glucose + LPS <=> UDP + D-Glucosyllipopolysaccharide (rxn06065, EC 2.4.1.-, 2.4.1.58)
- Lipopolysaccharides + UDP-GLUCOSE <=> UDP + D-Glucosyllipopolysaccharide (rxn17609, EC 2.4.1.58)